Cancer cells and activated Th cells use similar metabolic programs
Immunomodulatory Effects of Flavonoids: Possible Induction of T CD4+ Regulatory Cells Through Suppression of mTOR Pathway Signaling Activity. Aysooda Hosseinzade, et al. Front Immunol. 2019;10:51. PMC6366148, Figure 4

Cancer cells and activated Th cells use similar metabolic programs. Normal and cancer cells use distinct metabolic pathways, because of their different energy demands. Resting and activated Th cells also have different energy demands, because activated Th cells need to growth rapidly. Although cancer and activated Th cells are different, in general, they share a similar feature, their metabolism. The Warburg effect characterizes both cell types.

Candidate Homo sapiens genes, from OCR of the figure and alias matching: CD3D, TRA, TRB, TRD, CD28, CD3G, CD247, TRG, CD3E
